Reaction: Phosphoprotein + H2O = Protein + phosphate
Not balanced or not checked.

The same reaction in each source database:
- KEGG: Phosphoprotein + H2O <=> Protein + Orthophosphate

Names: phosphoprotein phosphohydrolase; protein-serine/threonine phosphatase
EC numbers: 3.1.3.16 (protein-serine/threonine phosphatase)
Source identifiers: KEGG R00164
MetaNetX MNXR146867
